A compound

[Properties]
Formula: CH2NOR

[Reactions]
this compound + H2O <=> Carboxylate + Ammonia (R06134, EC 3.5.1.1, 3.5.1.19)
Amidine + H2O <=> this compound + Ammonia (R06138, EC 3.5.3.12, 3.5.3.13)

Name of this compound: Amide
KEGG compound C00241

[Comment]
Generic compound in reaction hierarchy

[Cross-references]
PubChem: 3540
ChEBI: 32988
